Organisms with evidence: Saccharopolyspora spinosa
Source: MetaCyc
The source copy stores no step order; order and directions below are inferred from shared metabolites.

Steps:
1. (S)-methylmalonyl-CoA + a holo [SpnA polyketide synthase] + H+ => propanoyl-[SpnA polyketide synthase] + coenzyme A + CO2
   enzyme: spinosyn polyketide synthase loading module, gene not recorded
   follows step 3
2. malonyl-CoA + propanoyl-[SpnA polyketide synthase] + NADPH + 2 H+ => 3-hydroxy-pentanoyl-[SpnA polyketide synthase] + coenzyme A + CO2 + NADP+
   enzyme: spinosyn polyketide synthase module 1, gene not recorded
3. 3-hydroxy-pentanoyl-[SpnA polyketide synthase] + a holo [SpnB polyketide synthase] + malonyl-CoA + 2 NADPH + 3 H+ => a holo [SpnA polyketide synthase] + 5-hydroxy-heptanoyl-[SpnB polyketide synthase] + coenzyme A + CO2 + H2O + 2 NADP+
   enzyme: spinosyn polyketide synthase module 2, gene not recorded
   follows step 4
4. (S)-methylmalonyl-CoA + 5-hydroxy-heptanoyl-[SpnB polyketide synthase] + a holo [SpnC polyketide synthase] + NADPH + 2 H+ => a holo [SpnB polyketide synthase] + (2S)-3,7-dihydroxy-2-methylnonanoyl-[SpnC polyketide synthase] + coenzyme A + CO2 + NADP+
   enzyme: spinosyn polyketide synthase module 3, gene not recorded
   follows step 6
5. malonyl-CoA + (2S)-3,7-dihydroxy-2-methylnonanoyl-[SpnC polyketide synthase] + NADPH + 2 H+ => (4S)-3,5,9-trihydroxy-4-methylundecanoyl-[SpnC polyketide synthase] + coenzyme A + CO2 + NADP+
   enzyme: spinosyn polyketide synthase module 4, gene not recorded
6. malonyl-CoA + (4S)-3,5,9-trihydroxy-4-methylundecanoyl-[SpnC polyketide synthase] + a holo [SpnD polyketide synthase] + NADPH + 2 H+ => a holo [SpnC polyketide synthase] + (6S)-5,7,11-trihydroxy-6-methyl-tridec-2-enoyl-[SpnD polyketide synthase] + coenzyme A + CO2 + H2O + NADP+
   enzyme: spinosyn polyketide synthase module 5, gene not recorded
   follows step 9
7. malonyl-CoA + (6S)-5,7,11-trihydroxy-6-methyl-tridec-2-enoyl-[SpnD polyketide synthase] + NADPH + 2 H+ => (8S)-3,7,9,13-tetrahydroxy-8-methylpentadec-4-enoyl-[SpnD polyketide synthase] + coenzyme A + CO2 + NADP+
   enzyme: spinosyn polyketide synthase module 6, gene not recorded
8. malonyl-CoA + (8S)-3,7,9,13-tetrahydroxy-8-methylpentadec-4-enoyl-[SpnD polyketide synthase] + NADPH + 2 H+ => (10S)-10-methyl-3,5,9,11,15-pentahydroxyheptadec-6-enoyl-[SpnD polyketide synthase] + coenzyme A + CO2 + NADP+
   enzyme: spinosyn polyketide synthase module 7, gene not recorded
9. malonyl-CoA + (10S)-10-methyl-3,5,9,11,15-pentahydroxyheptadec-6-enoyl-[SpnD polyketide synthase] + a holo [SpnE polyketide synthase] + NADPH + 2 H+ => a holo [SpnD polyketide synthase] + (12S)-12-methyl-5,7,11,13,17-pentahydroxynonadec-2,8-dienoyl-[SpnE polyketide synthase] + coenzyme A + CO2 + H2O + NADP+
   enzyme: spinosyn polyketide synthase module 8, gene not recorded
   follows step 12
10. malonyl-CoA + (12S)-12-methyl-5,7,11,13,17-pentahydroxynonadec-2,8-dienoyl-[SpnE polyketide synthase] + NADPH + 2 H+ => (14S)-14-methyl-7,9,13,15,19-pentahydroxyuncos-2,4,10-trienoyl-[SpnE polyketide synthase] + coenzyme A + CO2 + H2O + NADP+
   enzyme: spinosyn polyketide synthase module 9, gene not recorded
11. malonyl-CoA + (14S)-14-methyl-7,9,13,15,19-pentahydroxyuncos-2,4,10-trienoyl-[SpnE polyketide synthase] + NADPH + 2 H+ => (16S)-16-methyl-9,11,15,17,21-pentahydroxytricos-2,4,6,12-tetraenoyl-[SpnE polyketide synthase] + coenzyme A + CO2 + H2O + NADP+
   enzyme: spinosyn polyketide synthase module 10, gene not recorded
12. (16S)-16-methyl-9,11,15,17,21-pentahydroxytricos-2,4,6,12-tetraenoyl-[SpnE polyketide synthase] => a holo [SpnE polyketide synthase] + spinosyn macrolactone
   enzyme: spinosyn polyketide synthase thioesterase, gene not recorded
13. spinosyn macrolactone + FAD + H+ => 15-oxo spinosyn macrolactone + FADH2
   enzyme: spinosyn cyclic macrolactone flavin-dependent oxidase [Saccharopolyspora spinosa], encoded by spnJ (Q9ALN1); cofactors: FAD
14. 15-oxo spinosyn macrolactone => 11-dehydro-15-oxo spinosyn macrolactone + H2O
   enzyme: 15-oxo-spinosyn cyclic macrolactone dehydratase [Saccharopolyspora spinosa], encoded by spnM (Q9ALN4)
15. 11-dehydro-15-oxo spinosyn macrolactone => spinosyn tricyclic macrolactone (spontaneous)
   enzyme: spinosyn tricyclic macrolactone synthase [Saccharopolyspora spinosa], encoded by spnF (Q9ALM7)
16. spinosyn tricyclic macrolactone + dTDP-β-L-rhamnose => rhamnosyl tricyclic spinosyn pseudoaglycone + dTDP + H+
   enzyme: spinosyn rhamnosyltransferase [Saccharopolyspora spinosa], encoded by spnG (Q9ALM8); activated by Mg2+; inhibited by dTDP (competitive)
17. rhamnosyl tricyclic spinosyn pseudoaglycone => rhamnosyl tetracyclic spinosyn pseudoaglycone
   enzyme: rhamnosyl-spinosyn tetracyclic macrolactone synthase [Saccharopolyspora spinosa], encoded by spnL (Q9ALN3)
18. S-adenosyl-L-methionine + rhamnosyl tetracyclic spinosyn pseudoaglycone => 2'-O-methyl-rhamnosyl tetracyclic spinosyn pseudoaglycone + S-adenosyl-L-homocysteine + H+
   enzyme: rhamnose 2'-O-methyltransferase [Saccharopolyspora spinosa], encoded by spnI (Q9ALN0); activated by Mg2+
19. S-adenosyl-L-methionine + 2'-O-methyl-rhamnosyl tetracyclic spinosyn pseudoaglycone => 2',3'-O-methyl-rhamnosyl tetracyclic spinosyn pseudoaglycone + S-adenosyl-L-homocysteine + H+
   enzyme: rhamnose 3'-O-methyltransferase [Saccharopolyspora spinosa], encoded by spnK (Q9ALN2); activated by Mg2+
20. S-adenosyl-L-methionine + 2',3'-O-methyl-rhamnosyl tetracyclic spinosyn pseudoaglycone => 2',3',4'-O-methyl-rhamnosyl tetracyclic spinosyn pseudoaglycone + S-adenosyl-L-homocysteine + H+ (EC 2.1.1.-)
   enzyme: rhamnose 4'-O-methyltransferase [Saccharopolyspora spinosa], encoded by spnH (Q9ALM9); activated by Mg2+
21. 2',3',4'-O-methyl-rhamnosyl tetracyclic spinosyn pseudoaglycone + dTDP-α-D-forosamine => spinosyn A + dTDP + H+ (EC 2.4.1.-)
   enzyme: spinosyn forosaminyltransferase [Saccharopolyspora spinosa], encoded by spnP (Q9ALN7)
22. S-adenosyl-L-methionine + spinosyn A => spinosyn D + S-adenosyl-L-homocysteine + H+ (EC 2.1.1.-)
   no enzyme is linked to this step in the database

Genes (9): spnJ, spnM, spnF, spnG, spnL, spnI, spnK, spnH, spnP

Pathway name: spinosyn biosynthesis

Identifier: PWY-7100
Synonyms: spinosad biosynthesis
Pathway class: Insecticide Biosynthesis
Expected taxonomic range: Actinobacteria
Key reactions: spinosyn rhamnosyltransferase
